Glutaral
Mus musculus, Comparative Toxicogenomics Database, MeSH D005976

Effects on cell and tissue processes:
- Glutaral results in increased positive regulation of lymphocyte proliferation, in Lymph Nodes, Lymphocytes (PMID 20677212)
